Starch metabolism
Organism: Oryza sativa. WikiPathways WP5635.
Classified as: starch biosynthetic pathway

This pathways describes the synthesis and degradation reactions of starch in the chloroplast.The metabolic link with the Calvin-Benson Cycle, Sucrose Metabolism and Glycolysis are indicated. The original pathway (http://wikipathways.org/pathways/WP2622.html) was lifted into Oryza sativa.

Steps of the pathway:
- [Calvin-Benson Cycle] [nucleus] leads to fructose 1,6-bisphosphate [nucleus] (dashed line)
- fructose 1,6-bisphosphate [nucleus] + H₂O [nucleus] is converted to fructose 6-phosphate [nucleus] + Pi [nucleus] (catalysed by FBP (LOC4332364) [nucleus]; WikiPathways R00762_p)
- fructose 6-phosphate [nucleus] is converted to glucose 6-phosphate [nucleus] (catalysed by PGI1 (LOC4347311) [nucleus]; WikiPathways R02740_p)
- glucose 6-phosphate [nucleus] leads to ([Sucrose Metabolism], [Glycolysis]) (dashed line)
- starch [nucleus] + Pi [nucleus] is converted to glucose 1-phosphate [nucleus] + starch [nucleus] (catalysed by PHS1 (pho1) [nucleus]; KEGG Reaction R02111)
- glucose 1-phosphate [nucleus] + ATP [nucleus] is converted to ADP-glucose [nucleus] + PPi [nucleus] (catalysed by (APL2 (AGPL4), APL3 (AGPL2), ADG2 (LOC4334020), APS1 (AGPS1)); KEGG Reaction R00948)
- glucose 1-phosphate [nucleus] <=> glucose 6-phosphate [nucleus] (catalysed by PGMP (LOC4348230) [nucleus]; WikiPathways R00959_p)
- ADP-glucose [nucleus] + starch [nucleus] is converted to starch [nucleus] + ADP [nucleus] (catalysed by (SS1 (LOC9269493), SS2 (LOC4348711), SS3 (SSIIIA)); KEGG Reaction R02421)

Gene products (11): pho1, LOC4347311, LOC4348230, LOC4332364, LOC9269493, LOC4348711, SSIIIA, AGPL4, AGPL2, LOC4334020, AGPS1

Small molecules: glucose 1-phosphate (HMDB0001586), ADP-glucose (HMDB0006557), starch (KEGG Compound C00369), glucose 6-phosphate (HMDB0001401), Pi (CHEBI:18367), fructose 1,6-bisphosphate (HMDB0001058), fructose 6-phosphate (HMDB0000124), H₂O (HMDB0002111), ATP (HMDB0000538), PPi (CHEBI:35782), ADP (KEGG Compound C00008)

Linked pathways: Sucrose Metabolism; Glycolysis; Calvin-Benson Cycle
Diagram labels: Chloroplast
References:
- Abhijit Karve et al. (2008) Expression and evolutionary features of the hexokinase gene family in Arabidopsis Planta. PMID 18481082